RHEA:47844: thiamine phosphate synthase (part 2 of 2)

- Methanobrevibacter smithii (strain ATCC 35061 / DSM 861 / OCM 144 / PS): thiE, Thiamine-phosphate synthase (A5ULP4; by sequence model)
- Methanocaldococcus jannaschii (strain ATCC 43067 / DSM 2661 / JAL-1 / JCM 10045 / NBRC 100440) (Methanococcus jannaschii): thiDN, Bifunctional thiamine biosynthesis protein ThiDN (Q57688; by similarity)
- Methanocella arvoryzae (strain DSM 22066 / NBRC 105507 / MRE50): thiE, Thiamine-phosphate synthase (Q0W1L8; by sequence model)
- Methanococcus maripaludis (strain C5 / ATCC BAA-1333): thiE, Thiamine-phosphate synthase (A4FX32; by sequence model)
- Methanococcus maripaludis (strain C6 / ATCC BAA-1332): thiE, Thiamine-phosphate synthase (A9AAG9; by sequence model)
- Methanococcus maripaludis (strain C7 / ATCC BAA-1331): thiE, Thiamine-phosphate synthase (A6VG83; by sequence model)
- Methanococcus maripaludis (strain DSM 14266 / JCM 13030 / NBRC 101832 / S2 / LL): thiE, Thiamine-phosphate synthase (P61413; by sequence model)
- Methanococcus vannielii (strain ATCC 35089 / DSM 1224 / JCM 13029 / OCM 148 / SB): thiE, Thiamine-phosphate synthase (A6UPE6; by sequence model)
- Methanoculleus marisnigri (strain ATCC 35101 / DSM 1498 / JR1): thiE, Thiamine-phosphate synthase (A3CS45; by sequence model)
- Methanoregula boonei (strain DSM 21154 / JCM 14090 / 6A8): thiE, Thiamine-phosphate synthase (A7IA09; by sequence model)
- Methanosarcina acetivorans (strain ATCC 35395 / DSM 2834 / JCM 12185 / C2A): thiE, Thiamine-phosphate synthase (Q8TMD6; by sequence model)
- Methanosarcina barkeri (strain Fusaro / DSM 804): thiE, Thiamine-phosphate synthase (Q466J5; by sequence model)
- Methanosarcina mazei (strain ATCC BAA-159 / DSM 3647 / Goe1 / Go1 / JCM 11833 / OCM 88) (Methanosarcina frisia): thiE, Thiamine-phosphate synthase (Q8PS49; by sequence model)
- Methanospirillum hungatei JF-1 (strain ATCC 27890 / DSM 864 / NBRC 100397 / JF-1): thiE, Thiamine-phosphate synthase (Q2FM63; by sequence model)
- Methanothermobacter thermautotrophicus (strain ATCC 29096 / DSM 1053 / JCM 10044 / NBRC 100330 / Delta H) (Methanobacterium thermoautotrophicum): thiN, Thiamine-phosphate synthase ThiN (O26949; by similarity)
- Methylobacillus flagellatus (strain ATCC 51484 / DSM 6875 / VKM B-1610 / KT): thiE, Thiamine-phosphate synthase (Q1GXW1; by sequence model)
- Methylococcus capsulatus (strain ATCC 33009 / NCIMB 11132 / Bath): thiE, Thiamine-phosphate synthase (Q602R3; by sequence model)
- Moorella thermoacetica (strain ATCC 39073 / JCM 9320): thiE, Thiamine-phosphate synthase (Q2RGI8; by sequence model)
- Mycobacterium avium (strain 104): thiE, Thiamine-phosphate synthase (A0QLT6; by sequence model)
- Mycobacterium bovis (strain ATCC BAA-935 / AF2122/97): thiE, Thiamine-phosphate synthase (P66917; by sequence model)
- Mycobacterium bovis (strain BCG / Pasteur 1173P2): thiE, Thiamine-phosphate synthase (A1KFN6; by sequence model)
- Mycobacterium leprae (strain Br4923): thiE, Thiamine-phosphate synthase (B8ZU95; by sequence model)
- Mycobacterium leprae (strain TN): thiE, Thiamine-phosphate synthase (Q9ZBL5; by sequence model)
- Mycobacterium marinum (strain ATCC BAA-535 / M): thiE, Thiamine-phosphate synthase (B2HPZ9; by sequence model)
- Mycobacterium sp. (strain JLS): thiE, Thiamine-phosphate synthase (A3PTW9; by sequence model)
- Mycobacterium sp. (strain KMS): thiE, Thiamine-phosphate synthase (A1UAB4; by sequence model)
- Mycobacterium sp. (strain MCS): thiE, Thiamine-phosphate synthase (Q1BEL9; by sequence model)
- Mycobacterium tuberculosis (strain ATCC 25177 / H37Ra): thiE, Thiamine-phosphate synthase (A5TZE0; by sequence model)
- Mycobacterium tuberculosis (strain CDC 1551 / Oshkosh): thiE, Thiamine-phosphate synthase (P9WG74)
- Mycobacterium ulcerans (strain Agy99): thiE, Thiamine-phosphate synthase (A0PRY2; by sequence model)
- Mycolicibacterium gilvum (strain PYR-GCK) (Mycobacterium gilvum (strain PYR-GCK)): thiE, Thiamine-phosphate synthase (A4T2R5; by sequence model)
- Mycolicibacterium paratuberculosis (strain ATCC BAA-968 / K-10) (Mycobacterium paratuberculosis): thiE, Thiamine-phosphate synthase (P61412; by sequence model)
- Mycolicibacterium smegmatis (strain ATCC 700084 / mc(2)155) (Mycobacterium smegmatis): thiE, Thiamine-phosphate synthase (A0QQK7; by sequence model)
- Mycolicibacterium vanbaalenii (strain DSM 7251 / JCM 13017 / BCRC 16820 / KCTC 9966 / NRRL B-24157 / PYR-1) (Mycobacterium vanbaalenii): thiE, Thiamine-phosphate synthase (A1T2Z5; by sequence model)
- Myxococcus xanthus (strain DK1622): thiE, Thiamine-phosphate synthase (Q1D282; by sequence model)
- Natronomonas pharaonis (strain ATCC 35678 / DSM 2160 / CIP 103997 / JCM 8858 / NBRC 14720 / NCIMB 2260 / Gabara) (Halobacterium pharaonis): thiE, Thiamine-phosphate synthase (Q3IP34; by sequence model)
- Neisseria gonorrhoeae (strain ATCC 700825 / FA 1090): thiE, Thiamine-phosphate synthase (Q5F5C2; by sequence model)
- Neisseria meningitidis serogroup A / serotype 4A (strain DSM 15465 / Z2491): thiE, Thiamine-phosphate synthase (Q9JWI2; by sequence model)
- Neisseria meningitidis serogroup B (strain ATCC BAA-335 / MC58): thiE, Thiamine-phosphate synthase (Q9JXF7; by sequence model)
- Nitrosococcus oceani (strain ATCC 19707 / BCRC 17464 / JCM 30415 / NCIMB 11848 / C-107): thiE, Thiamine-phosphate synthase (Q3JDH3; by sequence model)
- Nitrosomonas europaea (strain ATCC 19718 / CIP 103999 / KCTC 2705 / NBRC 14298): thiE, Thiamine-phosphate synthase (Q82UQ7; by sequence model)
- Nitrosomonas eutropha (strain DSM 101675 / C91 / Nm57): thiE, Thiamine-phosphate synthase (Q0AFV0; by sequence model)
- Nitrosospira multiformis (strain ATCC 25196 / NCIMB 11849 / C 71): thiE, Thiamine-phosphate synthase (Q2Y5Q6; by sequence model)
- Nocardia farcinica (strain IFM 10152): thiE, Thiamine-phosphate synthase (Q5YNP9; by sequence model)
- Nostoc punctiforme (strain ATCC 29133 / PCC 73102): thiE, Thiamine-phosphate synthase (B2J6F7; by sequence model)
- Nostoc sp. (strain PCC 7120 / SAG 25.82 / UTEX 2576): thiE, Thiamine-phosphate synthase (Q8YX72; by sequence model)
- Oceanobacillus iheyensis (strain DSM 14371 / CIP 107618 / JCM 11309 / KCTC 3954 / HTE831): thiE, Thiamine-phosphate synthase (Q8ESZ3; by sequence model)
- Oryza sativa subsp. japonica (Rice): Os12g0192500, Probable thiamine biosynthetic bifunctional enzyme, chloroplastic (Q2QWK9; by similarity)
- Parasynechococcus marenigrum (strain WH8102): thiE, Thiamine-phosphate synthase (Q7U5U1; by sequence model)
- Pasteurella multocida (strain Pm70): thiE, Thiamine-phosphate synthase (P57930; by sequence model)
- Pectobacterium atrosepticum (strain SCRI 1043 / ATCC BAA-672) (Erwinia carotovora subsp. atroseptica): thiE, Thiamine-phosphate synthase (Q6DAM1; by sequence model)
- Pediococcus pentosaceus (strain ATCC 25745 / CCUG 21536 / LMG 10740 / 183-1w): thiE, Thiamine-phosphate synthase (Q03GM4; by sequence model)
- Pelagibacter ubique (strain HTCC1062): thiE, Thiamine-phosphate synthase (Q4FN35; by sequence model)
- Pelotomaculum thermopropionicum (strain DSM 13744 / JCM 10971 / SI): thiE, Thiamine-phosphate synthase (A5D4K4; by sequence model)
- Persephonella marina (strain DSM 14350 / EX-H1): thiE, Thiamine-phosphate synthase (C0QR82; by sequence model)
- Phocaeicola vulgatus (strain ATCC 8482 / DSM 1447 / JCM 5826 / CCUG 4940 / NBRC 14291 / NCTC 11154) (Bacteroides vulgatus): thiE, Thiamine-phosphate synthase (A6L645; by sequence model)
- Photorhabdus laumondii subsp. laumondii (strain DSM 15139 / CIP 105565 / TT01) (Photorhabdus luminescens subsp. laumondii): thiE, Thiamine-phosphate synthase (Q7N964; by sequence model)
- Picrophilus torridus (strain ATCC 700027 / DSM 9790 / JCM 10055 / NBRC 100828 / KAW 2/3): thiE, Thiamine-phosphate synthase (Q6KZH9; by sequence model)
- Prochlorococcus marinus (strain AS9601): thiE, Thiamine-phosphate synthase (A2BSJ5; by sequence model)
- Prochlorococcus marinus (strain MIT 9303): thiE, Thiamine-phosphate synthase (A2CB21; by sequence model)
- Prochlorococcus marinus (strain MIT 9313): thiE, Thiamine-phosphate synthase (Q7V8I3; by sequence model)
- Prochlorococcus marinus (strain SARG / CCMP1375 / SS120): thiE, Thiamine-phosphate synthase (Q7VAV5; by sequence model)
- Prochlorococcus marinus subsp. pastoris (strain CCMP1986 / NIES-2087 / MED4): thiE, Thiamine-phosphate synthase (Q7V0I3; by sequence model)
- Proteus mirabilis (strain HI4320): thiE, Thiamine-phosphate synthase (B4EYU2; by sequence model)
- Pseudomonas aeruginosa (strain ATCC 15692 / DSM 22644 / CIP 104116 / JCM 14847 / LMG 12228 / 1C / PRS 101 / PAO1): thiE, Thiamine-phosphate synthase (Q9HX40; by sequence model)
- Pseudomonas aeruginosa (strain LESB58): thiE, Thiamine-phosphate synthase (B7V9E0; by sequence model)
- Pseudomonas aeruginosa (strain UCBPP-PA14): thiE, Thiamine-phosphate synthase (Q02SE4; by sequence model)
- Pseudomonas entomophila (strain DSM 28517 / CCUG 61470 / CECT 7985 / L48): thiE, Thiamine-phosphate synthase (Q1I4H6; by sequence model)
- Pseudomonas fluorescens (strain ATCC BAA-477 / NRRL B-23932 / Pf-5): thiE, Thiamine-phosphate synthase (Q4K5I7; by sequence model)
- Pseudomonas fluorescens (strain Pf0-1): thiE, Thiamine-phosphate synthase (Q3K6C1; by sequence model)
- Pseudomonas fluorescens (strain SBW25): thiE, Thiamine-phosphate synthase (C3K2K2; by sequence model)
- Pseudomonas paraeruginosa (strain DSM 24068 / PA7) (Pseudomonas aeruginosa (strain PA7)): thiE, Thiamine-phosphate synthase (A6V0D3; by sequence model)
- Pseudomonas putida (strain ATCC 47054 / DSM 6125 / CFBP 8728 / NCIMB 11950 / KT2440): thiE, Thiamine-phosphate synthase (Q88DP1; by sequence model)
- Pseudomonas putida (strain ATCC 700007 / DSM 6899 / JCM 31910 / BCRC 17059 / LMG 24140 / F1): thiE, Thiamine-phosphate synthase (A5W9G9; by sequence model)
- Pseudomonas putida (strain GB-1): thiE, Thiamine-phosphate synthase (B0KJV8; by sequence model)
- Pseudomonas putida (strain W619): thiE, Thiamine-phosphate synthase (B1J1Y7; by sequence model)
- Pseudomonas savastanoi pv. phaseolicola (strain 1448A / Race 6) (Pseudomonas syringae pv. phaseolicola (strain 1448A / Race 6)): thiE, Thiamine-phosphate synthase (Q48DP2; by sequence model)
- Pseudomonas syringae pv. syringae (strain B728a): thiE, Thiamine-phosphate synthase (Q4ZNA1; by sequence model)
- Pseudomonas syringae pv. tomato (strain ATCC BAA-871 / DC3000): thiE, Thiamine-phosphate synthase (Q87VY6; by sequence model)
- Psychrobacter sp. (strain PRwf-1): thiE, Thiamine-phosphate synthase (A5WDP0; by sequence model)
- Pyrococcus abyssi (strain GE5 / Orsay): thiE, Thiamine-phosphate synthase (Q9UZQ5; by sequence model)
- Pyrococcus furiosus (strain ATCC 43587 / DSM 3638 / JCM 8422 / Vc1): thiE, Thiamine-phosphate synthase (Q8U192; by sequence model)
- Pyrococcus horikoshii (strain ATCC 700860 / DSM 12428 / JCM 9974 / NBRC 100139 / OT-3): thiE, Thiamine-phosphate synthase (O58878; by sequence model)
- Rhizobium etli (strain ATCC 51251 / DSM 11541 / JCM 21823 / NBRC 15573 / CFN 42): thiE, Thiamine-phosphate synthase (O34294; by sequence model)
- Rhodopirellula baltica (strain DSM 10527 / NCIMB 13988 / SH1): thiE, Thiamine-phosphate synthase (Q7UQH1)
- Rhodospirillum centenum (strain ATCC 51521 / SW): thiE, Thiamine-phosphate synthase (B6INN5; by sequence model)
- Roseiflexus castenholzii (strain DSM 13941 / HLO8): thiE, Thiamine-phosphate synthase (A7NRF7; by sequence model)
- Roseiflexus sp. (strain RS-1): thiE, Thiamine-phosphate synthase (A5UUL3; by sequence model)
- Ruminiclostridium cellulolyticum (strain ATCC 35319 / DSM 5812 / JCM 6584 / H10) (Clostridium cellulolyticum): thiE, Thiamine-phosphate synthase (B8I3J4; by sequence model)
- Saccharomyces cerevisiae (strain ATCC 204508 / S288c) (Baker's yeast): THI6, Thiamine biosynthetic bifunctional enzyme (P41835)
- Saccharophagus degradans (strain 2-40 / ATCC 43961 / DSM 17024): thiE, Thiamine-phosphate synthase (Q21MI9; by sequence model)
- Saccharopolyspora erythraea (strain ATCC 11635 / DSM 40517 / JCM 4748 / NBRC 13426 / NCIMB 8594 / NRRL 2338): thiE, Thiamine-phosphate synthase (A4F727; by sequence model)
- Salinibacter ruber (strain DSM 13855 / M31): thiE, Thiamine-phosphate synthase (Q2S2A8; by sequence model)
- Salinispora arenicola (strain CNS-205): thiE, Thiamine-phosphate synthase (A8M4E6; by sequence model)
- Salinispora tropica (strain ATCC BAA-916 / DSM 44818 / JCM 13857 / NBRC 105044 / CNB-440): thiE, Thiamine-phosphate synthase (A4XBL2; by sequence model)
- Salmonella agona (strain SL483): thiE, Thiamine-phosphate synthase (B5F1H6; by sequence model)
- Salmonella arizonae (strain ATCC BAA-731 / CDC346-86 / RSK2980): thiE, Thiamine-phosphate synthase (A9MHD7; by sequence model)
- Salmonella choleraesuis (strain SC-B67): thiE, Thiamine-phosphate synthase (Q57H62; by sequence model)
- Salmonella dublin (strain CT_02021853): thiE, Thiamine-phosphate synthase (B5FQK8; by sequence model)
- Salmonella enteritidis PT4 (strain P125109): thiE, Thiamine-phosphate synthase (B5QYE8; by sequence model)
- Salmonella gallinarum (strain 287/91 / NCTC 13346): thiE, Thiamine-phosphate synthase (B5RFJ1; by sequence model)
- Salmonella heidelberg (strain SL476): thiE, Thiamine-phosphate synthase (B4TCT2; by sequence model)
- Salmonella newport (strain SL254): thiE, Thiamine-phosphate synthase (B4T0Z5; by sequence model)
- Salmonella paratyphi A (strain AKU_12601): thiE, Thiamine-phosphate synthase (B5BJR2; by sequence model)
- Salmonella paratyphi A (strain ATCC 9150 / SARB42): thiE, Thiamine-phosphate synthase (Q5PKA7; by sequence model)
- Salmonella paratyphi B (strain ATCC BAA-1250 / SPB7): thiE, Thiamine-phosphate synthase (A9N0K5; by sequence model)
- Salmonella schwarzengrund (strain CVM19633): thiE, Thiamine-phosphate synthase (B4TQK3; by sequence model)
- Salmonella typhi: thiE, Thiamine-phosphate synthase (Q8Z325; by sequence model)
- Salmonella typhimurium (strain LT2 / SGSC1412 / ATCC 700720): thiE, Thiamine-phosphate synthase (Q9L9I8; by sequence model)
- Schizosaccharomyces pombe (strain 972 / ATCC 24843) (Fission yeast): thi4, Probable thiamine biosynthetic bifunctional enzyme (P40386)
- Serratia proteamaculans (strain 568): thiE, Thiamine-phosphate synthase (A8G8F3; by sequence model)
- Shigella boydii serotype 18 (strain CDC 3083-94 / BS512): thiE, Thiamine-phosphate synthase (B2TWI0; by sequence model)
- Shigella boydii serotype 4 (strain Sb227): thiE, Thiamine-phosphate synthase (Q31U04; by sequence model)
- Shigella dysenteriae serotype 1 (strain Sd197): thiE, Thiamine-phosphate synthase (Q32AG6; by sequence model)
- Shigella flexneri: thiE, Thiamine-phosphate synthase (Q83PB9; by sequence model)
- Shigella flexneri serotype 5b (strain 8401): thiE, Thiamine-phosphate synthase (Q0SY07; by sequence model)
- Shigella sonnei (strain Ss046): thiE, Thiamine-phosphate synthase (Q3YUZ1; by sequence model)
- Shouchella clausii (strain KSM-K16) (Alkalihalobacillus clausii): thiE, Thiamine-phosphate synthase (Q5WH87; by sequence model)
- Solidesulfovibrio magneticus (strain ATCC 700980 / DSM 13731 / RS-1) (Desulfovibrio magneticus): thiE, Thiamine-phosphate synthase (C4XIJ2; by sequence model)
- Staphylococcus aureus (strain COL): thiE, Thiamine-phosphate synthase (Q5HEA8; by sequence model)
- Staphylococcus aureus (strain JH1): thiE, Thiamine-phosphate synthase (A6U3H7; by sequence model)
- Staphylococcus aureus (strain JH9): thiE, Thiamine-phosphate synthase (A5IUN7; by sequence model)
- Staphylococcus aureus (strain MRSA252): thiE, Thiamine-phosphate synthase (Q6GEY4; by sequence model)
- Staphylococcus aureus (strain MSSA476): thiE, Thiamine-phosphate synthase (Q6G7L9; by sequence model)
- Staphylococcus aureus (strain MW2): thiE, Thiamine-phosphate synthase (Q8NVH5; by sequence model)
- Staphylococcus aureus (strain Mu3 / ATCC 700698): thiE, Thiamine-phosphate synthase (A7X4S8; by sequence model)
- Staphylococcus aureus (strain Mu50 / ATCC 700699): thiE, Thiamine-phosphate synthase (P66918; by sequence model)
- Staphylococcus aureus (strain N315): thiE, Thiamine-phosphate synthase (P66919; by sequence model)
- Staphylococcus aureus (strain NCTC 8325 / PS 47): thiE, Thiamine-phosphate synthase (Q2FWG3; by sequence model)
- Staphylococcus aureus (strain Newman): thiE, Thiamine-phosphate synthase (A6QIT5; by sequence model)
- Staphylococcus aureus (strain USA300): thiE, Thiamine-phosphate synthase (Q2FF35; by sequence model)
- Staphylococcus aureus (strain bovine RF122 / ET3-1): thiE, Thiamine-phosphate synthase (Q2YUL2; by sequence model)
- Staphylococcus carnosus (strain TM300): thiE, Thiamine-phosphate synthase (Q9RGS5; by sequence model)
- Staphylococcus epidermidis (strain ATCC 12228 / FDA PCI 1200): thiE, Thiamine-phosphate synthase (Q8CNK2; by sequence model)
- Staphylococcus epidermidis (strain ATCC 35984 / DSM 28319 / BCRC 17069 / CCUG 31568 / BM 3577 / RP62A): thiE, Thiamine-phosphate synthase (Q5HMD0; by sequence model)
- Staphylococcus haemolyticus (strain JCSC1435): thiE, Thiamine-phosphate synthase (Q4L7X3; by sequence model)
- Staphylococcus saprophyticus subsp. saprophyticus (strain ATCC 15305 / DSM 20229 / NCIMB 8711 / NCTC 7292 / S-41): thiE, Thiamine-phosphate synthase (Q49Z39; by sequence model)
- Streptococcus agalactiae serotype III (strain NEM316): thiE, Thiamine-phosphate synthase (Q8E5W9; by sequence model)
- Streptococcus agalactiae serotype Ia (strain ATCC 27591 / A909 / CDC SS700): thiE, Thiamine-phosphate synthase (Q3K1L6; by sequence model)
- Streptococcus agalactiae serotype V (strain ATCC BAA-611 / 2603 V/R): thiE, Thiamine-phosphate synthase (Q8E092; by sequence model)
- Streptococcus pneumoniae (strain ATCC BAA-255 / R6): thiE2, Thiamine-phosphate synthase 2 (P66921; by sequence model); thiE1, Thiamine-phosphate synthase 1 (Q8DQK4; by sequence model)
- Streptococcus pneumoniae serotype 4 (strain ATCC BAA-334 / TIGR4): thiE2, Thiamine-phosphate synthase 2 (P66920; by sequence model); thiE1, Thiamine-phosphate synthase 1 (Q97RS5; by sequence model)
- Streptococcus suis (strain 98HAH33): thiE, Thiamine-phosphate synthase (A4W0K4; by sequence model)
- Streptomyces avermitilis (strain ATCC 31267 / DSM 46492 / JCM 5070 / NBRC 14893 / NCIMB 12804 / NRRL 8165 / MA-4680): thiE, Thiamine-phosphate synthase (Q82AF9; by sequence model)
- Streptomyces coelicolor (strain ATCC BAA-471 / A3(2) / M145): thiE, Thiamine-phosphate synthase (Q9S2V2; by sequence model)
- Stutzerimonas stutzeri (strain A1501) (Pseudomonas stutzeri): thiE, Thiamine-phosphate synthase (A4VQX9; by sequence model)
- Symbiobacterium thermophilum (strain DSM 24528 / JCM 14929 / IAM 14863 / T): thiM/thiE, Thiamine biosynthesis bifunctional protein ThiM/ThiE (Q67T51; by similarity)
- Synechococcus sp. (strain CC9311): thiE, Thiamine-phosphate synthase (Q0IC17; by sequence model)
- Synechococcus sp. (strain CC9605): thiE, Thiamine-phosphate synthase (Q3AL68; by sequence model)
- Synechococcus sp. (strain WH7803): thiE, Thiamine-phosphate synthase (A5GMH7; by sequence model)
- Synechocystis sp. (strain ATCC 27184 / PCC 6803 / Kazusa): thiE, Thiamine-phosphate synthase (P72965; by sequence model)
- Syntrophomonas wolfei subsp. wolfei (strain DSM 2245B / Goettingen): thiE, Thiamine-phosphate synthase (Q0AZ86; by sequence model)
- Thermobifida fusca (strain YX): thiE, Thiamine-phosphate synthase (Q47R33; by sequence model)
- Thermoplasma acidophilum (strain ATCC 25905 / DSM 1728 / JCM 9062 / NBRC 15155 / AMRC-C165): thiE, Thiamine-phosphate synthase (Q9HIQ4; by sequence model)
- Thermoplasma volcanium (strain ATCC 51530 / DSM 4299 / JCM 9571 / NBRC 15438 / GSS1): thiE, Thiamine-phosphate synthase (Q97BE8; by sequence model)
- Thermosynechococcus vestitus (strain NIES-2133 / IAM M-273 / BP-1): thiE, Thiamine-phosphate synthase (Q8DHK2; by sequence model)
- Thermus thermophilus (strain ATCC 27634 / DSM 579 / HB8): thiE, Thiamine-phosphate synthase (Q5SKG9; by sequence model)
- Thermus thermophilus (strain ATCC BAA-163 / DSM 7039 / HB27): thiE, Thiamine-phosphate synthase (Q72KL8; by sequence model)
- Thioalkalivibrio sulfidiphilus (strain HL-EbGR7): thiE, Thiamine-phosphate synthase (B8GLE3; by sequence model)
- Thiobacillus denitrificans (strain ATCC 25259 / T1): thiE, Thiamine-phosphate synthase (Q3SFU7; by sequence model)
- Vibrio campbellii (strain ATCC BAA-1116): thiE, Thiamine-phosphate synthase (A7N7S3; by sequence model)
- Vibrio parahaemolyticus serotype O3:K6 (strain RIMD 2210633): thiE, Thiamine-phosphate synthase (Q87JW8; by sequence model)
- Wolinella succinogenes (strain ATCC 29543 / DSM 1740 / CCUG 13145 / JCM 31913 / LMG 7466 / NCTC 11488 / FDC 602W) (Vibrio succinogenes): thiE, Thiamine-phosphate synthase (Q7M9N9; by sequence model)
- Xanthobacter versatilis: thiE, Thiamine-phosphate synthase (A7IGG9; by sequence model)
- Xanthomonas campestris pv. campestris (strain 8004): thiE, Thiamine-phosphate synthase (Q4UYA4; by sequence model)
- Xanthomonas campestris pv. campestris (strain ATCC 33913 / DSM 3586 / NCPPB 528 / LMG 568 / P 25): thiE, Thiamine-phosphate synthase (Q8P5R7; by sequence model)
- Xanthomonas citri pv. citri (strain 306): thiE, Thiamine-phosphate synthase (Q8PH45; by sequence model)
- Xylella fastidiosa (strain 9a5c): thiE, Thiamine-phosphate synthase (Q9PGC4; by sequence model)
- Xylella fastidiosa (strain Temecula1 / ATCC 700964): thiE, Thiamine-phosphate synthase (Q87AX6; by sequence model)
- Yersinia pestis: thiE, Thiamine-phosphate synthase (Q8ZAQ1; by sequence model)
- Yersinia pestis (strain Pestoides F): thiE, Thiamine-phosphate synthase (A4TS25; by sequence model)
- Yersinia pestis bv. Antiqua (strain Antiqua): thiE, Thiamine-phosphate synthase (Q1C1U8; by sequence model)
- Yersinia pestis bv. Antiqua (strain Nepal516): thiE, Thiamine-phosphate synthase (Q1CN71; by sequence model)
- Yersinia pseudotuberculosis serotype I (strain IP32953): thiE, Thiamine-phosphate synthase (Q66FP6; by sequence model)
- Yersinia pseudotuberculosis serotype O:1b (strain IP 31758): thiE, Thiamine-phosphate synthase (A7FNH7; by sequence model)

Literature: PMID:16666289, PMID:13807175, PMID:9139923, PMID:14463407, PMID:17174261, PMID:9700068, PMID:12794638, PMID:21818324, PMID:10350464, PMID:8394314
